HOLO-CITRATE-LYASE (cpd27220) in ModelSEED biochemistry

formula C29H45N8O21P3R2S, charge -2; SMILES *[NH2+][C@@H](COP(=O)([O-])OC[C@H]1O[C@H](O[C@@H]2[C@H](O)[C@@H](COP(=O)([O-])OP(=O)([O-])OCC(C)(C)[C@@H](O)C(=O)NCCC(=O)NCCS)O[C@H]2n2cnc3c(N)ncnc32)[C@H](O)[C@@H]1O)C(*)=O

Synonyms: [citrate (pro-3S)-lyase](thiol form); a holo [citrate lyase acyl-carrier protein]

MetaCyc HOLO-CITRATE-LYASE

Formed in:
- 2'-(5''-triphosphoribosyl)-3'-dephospho-CoA + APO-CITRATE-LYASE <=> PPi + HOLO-CITRATE-LYASE (rxn17711, EC 2.7.7.61)
Consumed in:
- S-Acetylphosphopantetheine + HOLO-CITRATE-LYASE <=> Phosphopantetheine + CITRATE-LYASE (rxn43548, EC 2.3.1.49)
- ATP + Acetate + HOLO-CITRATE-LYASE <=> PPi + AMP + CITRATE-LYASE (rxn48418, EC 6.2.1.22)